Ortholog: voltage-gated sodium channel type I beta
KEGG ortholog K04845
Symbol: SCN1B

[Pathways]
* Adrenergic signaling in cardiomyocytes (map04261)
* Cadherin signaling (map04519)

[Diseases]
* Early infantile epileptic encephalopathy (H00606)
* Brugada syndrome (H00728)
* Atrial fibrillation (H00731)
* Generalized epilepsy with febrile seizures plus (H02564)

[Functional classification]
* KEGG Orthology (KO) > Brite Hierarchies > Protein families: signaling and cellular processes > Ion channels
* Ion channels > Voltage-gated cation channels > Sodium channel, voltage-gated (Nav)

[Genes in model organisms]
* Homo sapiens (human): SCN1B
* Mus musculus (house mouse): Scn1b
* Rattus norvegicus (rat): Scn1b
* Danio rerio (zebrafish): scn1bb, scn1ba, si:ch211-225p5.8

[Cross-references]
* GO: 0005248
* TC: 8.A.17.1.1

[References]
* Qin N et al. Molecular cloning and functional expression of the human sodium channel beta1B subunit, a novel splicing variant of the beta1 subunit. Eur J Biochem 270:4762-70 (2003) doi:10.1046/j.1432-1033.2003.03878.x
